Possible Homo sapiens genes, matched automatically to the figure's text: CREBBP, EIF4E, OPN1LW, PAG1, PCBP4, EP300, ONECUT1, FOXM1, NR0B2, NR1D1, CYP7A1, SLC10A1, OATP1, SLCO4A1, SLCO1C1, ABCC2, KLHL1, SYCE1L

Caption: HNF6 is involved in the regulation of hepatic glucose metabolism, lipid metabolism, and bile acid metabolism. (1) Role of HNF6 in glucose metabolism. CBP/P300 is essential to enhance the ability of HNF6 to respond to the transcription of glucose metabolism-related genes. HNF6 directly regulates the expression of glucose genes involved in glucose metabolism. HNF6 regulates glucose metabolism through major urinary protein (MUP). HNF6 regulates glucose metabolism through MUP. This regulatory pathway may serve as a new mechanism by which MUP acts as an intermediate molecule to indirectly regulate glucose. HNF6 may regulate glucose metabolism-related enzyme synthesis through HNF3. Small heterodimer partner (SHP), an atypical orphan nuclear receptor, is a new target for HNF6 to regulate glucose metabolism-related gene production. (2) Role of HNF6 in lipid metabolism. HNF6 regulates the expression of the CYP7A1 gene and is involved in cholesterol metabolism. HNF6 and Rev-erbα coordinate to regulate hepatic lipid metabolism. MUP regulates lipid metabolism by repressing the expression of lipogenic genes. (3) Role of HNF6 in bile homeostasis. HNF6 controls bile acid metabolism through the regulation of sodium taurocholate cotransporter protein (NTCP), organic anion transporting polypeptide 1 (OATP1), and multidrug resistance-associated protein 2 (MRP2)
Paper: Role of HNF6 in liver homeostasis and pathophysiology. Miaomiao Tian, et al. Mol Med. 2025;31(NA). PMC11800625, F3
Pathway figure: HNF6 is involved in the regulation of hepatic glucose metabolism, lipid metabolism, and bile acid metabolism
